MNXR132769: beta-lactamase

Reaction: imipenem hydrate + H2O = Substituted beta-amino acid
Not balanced or not checked.
Compounds:
- imipenem hydrate (MNXM156763; chebi:51799), C12H19N3O5S, charge 0, SMILES C[C@@H](O)[C@H]1C(=O)N2C(C(=O)O)=C(SCCNC=N)C[C@H]12.O
- H2O (WATER; mnx:WATER), H2O, charge 0, SMILES [H]O[H]
- Substituted beta-amino acid (MNXM740674; sabiorkM:6865)
EC numbers: 3.5.2.6 (beta-lactamase)

The same reaction in each source database:
- SABIO-RK 6516: H2O + Imipenem = Substituted beta-amino acid
